MNXR104934: tri-acyl-trehalose-sulfonation

Reaction: alpha,alpha-trehalose (MNXM1364185) + 2 octadecanoate (MNXM236) + Tri-methyl lignoceric acid (MNXM4851) = Tri-acyl trehalose (MNXM9169) + 3 H2O (WATER)
Not balanced or not checked.

The same reaction in each source database:
- ModelSEED rxn10680 (tri-acyl-trehalose-sulfonation; TRIATS; tri-acyl trehalose sulfonation): TRHL + 2 ocdca + tri-methyl lignoceric acid = 3 H2O + tri-acyl trehalose
